Reaction: [Thyroglobulin]-3-iodo-L-tyrosine + Iodine <=> [Thyroglobulin]-3,5-diiodo-L-tyrosine + Hydroiodic acid
KEGG reaction R08521

Equation
[Thyroglobulin]-3-iodo-L-tyrosine + Iodine <=> [Thyroglobulin]-3,5-diiodo-L-tyrosine + Hydroiodic acid

Compounds
Iodine (C01382, I2)
Hydroiodic acid (C05590, HI)
[Thyroglobulin]-3,5-diiodo-L-tyrosine (C16731, C10H8I2N2O3R2)
[Thyroglobulin]-3-iodo-L-tyrosine (C16732, C10H9IN2O3R2)

Substrate-product pairs
[Thyroglobulin]-3,5-diiodo-L-tyrosine / [Thyroglobulin]-3-iodo-L-tyrosine (RC00949)

Enzymes
iodide peroxidase (EC 1.11.1.8)

Comment
thyroid peroxidase, TPO
following after R02810 and R08520
subsequently R08522 or R08523
